MNXR194364: reaction in the MetaNetX namespace

Reaction: holo-[peptidyl-carrier protein] + aculene A = L-prolyl-[peptidyl-carrier protein] + aculene C
Not balanced or not checked.
Compounds:
- holo-[peptidyl-carrier protein] (MNXM1090317; rheaG:11480)
- aculene A (MNXM1119295; chebi:155914), C19H26NO3, charge 1, SMILES CCC1=CC(=O)[C@]2(C)C1=CC=C(C)C[C@@H]2OC(=O)[C@@H]1CCC[NH2+]1
- L-prolyl-[peptidyl-carrier protein] (MNXM1090834; rheaG:14109)
- aculene C (MNXM1119293; chebi:155912), C14H18O2, charge 0, SMILES CCC1=CC(=O)[C@]2(C)C1=CC=C(C)C[C@@H]2O

The same reaction in each source database:
- Rhea 65108: aculene C + L-prolyl-[peptidyl-carrier protein] = aculene A + holo-[peptidyl-carrier protein]
